Selenium (part 2 of 3)
Homo sapiens, Comparative Toxicogenomics Database, MeSH D012643

- [Selenium co-treated with Vitamin E] results in increased expression of EXT1 mRNA (PMID 19244175)
- [Selenium co-treated with Vitamin E] results in decreased expression of EZR mRNA (PMID 19244175)
- [Selenium co-treated with Vitamin E] results in increased expression of F2R mRNA (PMID 19244175)
- [Selenium analog co-treated with Magnesium Oxide analog] promotes the reaction [Diazinon results in decreased expression of FADD mRNA] (PMID 27920530)
- Selenium analog inhibits the reaction [Diazinon results in decreased expression of FADD mRNA] (PMID 27920530)
- [Selenium co-treated with Vitamin E] results in decreased expression of FAM111A mRNA (PMID 19244175)
- [Selenium co-treated with Vitamin E] results in increased expression of FAM149A mRNA (PMID 19244175)
- [Selenium co-treated with Vitamin E] results in decreased expression of FAM3A mRNA (PMID 19244175)
- [Selenium co-treated with Vitamin E] results in increased expression of FARSA mRNA (PMID 19244175)
- [Selenium analog co-treated with Magnesium Oxide analog] inhibits the reaction [Diazinon results in increased expression of FAS mRNA] (PMID 27920530)
- Selenium analog inhibits the reaction [Diazinon results in increased expression of FAS mRNA] (PMID 27920530)
- [Selenium analog co-treated with Magnesium Oxide analog] promotes the reaction [Diazinon results in decreased expression of FASLG mRNA] (PMID 27920530)
- [Selenium co-treated with Vitamin E] results in increased expression of FBXO28 mRNA (PMID 19244175)
- Selenium inhibits the reaction [Cadmium results in increased expression of FGGY mRNA] (PMID 34773240)
- [Selenium co-treated with Vitamin E] results in decreased expression of FIG4 mRNA (PMID 19244175)
- [Selenium co-treated with Vitamin E] results in decreased expression of FKBP1A mRNA (PMID 19244175)
- [Selenium co-treated with Vitamin E] results in increased expression of FMO5 mRNA (PMID 19244175)
- [Selenium co-treated with Vitamin E] results in decreased expression of FOLH1 mRNA (PMID 19244175)
- Selenium results in decreased phosphorylation of and results in increased activity of FOXO3 protein (PMID 17339365)
- [Selenium co-treated with Vitamin E] results in increased expression of FZR1 mRNA (PMID 19244175)
- [Selenium co-treated with Vitamin E] results in increased expression of GADD45A mRNA (PMID 19244175)
- [Selenium co-treated with Vitamin E] results in decreased expression of GALNT1 mRNA (PMID 19244175)
- [Selenium co-treated with Vitamin E] results in increased expression of GGT1 mRNA (PMID 19244175)
- [Selenium co-treated with Vitamin E] results in increased expression of GIPC1 mRNA (PMID 19244175)
- [Selenium co-treated with Vitamin E] results in decreased expression of GNAS mRNA (PMID 19244175)
- [Selenium co-treated with Vitamin E] results in decreased expression of GOLGA3 mRNA (PMID 19244175)
- [Selenium co-treated with Vitamin E] results in increased expression of GOLGA8A mRNA (PMID 19244175)
- [Selenium co-treated with Vitamin E] results in decreased expression of GPRIN2 mRNA (PMID 19244175)
- GPX1 gene polymorphism affects the susceptibility to Selenium (PMID 19415410)
- GPX1 protein polymorphism affects the susceptibility to Selenium (PMID 12810669)
- Selenium results in increased expression of and results in increased activity of GPX4 protein (PMID 17150329)
- Selenium inhibits the reaction [Cadmium results in decreased expression of GRB10 mRNA] (PMID 34773240)
- [Selenium co-treated with Vitamin E] results in decreased expression of GRINA mRNA (PMID 19244175)
- [Selenium co-treated with Vitamin E] results in increased expression of GRN mRNA (PMID 19244175)
- [Selenium co-treated with Vitamin E] results in increased expression of GSK3B mRNA (PMID 19244175)
- Selenium inhibits the reaction [Doxorubicin results in increased phosphorylation of GSK3B protein] (PMID 17339365)
- [Selenium co-treated with Vitamin E] results in decreased expression of GSTP1 mRNA (PMID 19244175)
- [Selenium co-treated with Vitamin E] results in increased expression of GTF2H2 mRNA (PMID 19244175)
- [Selenium co-treated with Vitamin E] results in decreased expression of GTPBP8 mRNA (PMID 19244175)
- [Selenium co-treated with Vitamin E] results in decreased expression of GUSBP15 mRNA (PMID 19244175)
- [Selenium co-treated with Vitamin E] results in decreased expression of H6PD mRNA (PMID 19244175)
- [Selenium co-treated with Vitamin E] results in increased expression of HAUS3 mRNA (PMID 19244175)
- [Selenium co-treated with Vitamin E] results in decreased expression of HBA2 mRNA (PMID 19244175)
- [Selenium co-treated with Vitamin E] results in increased expression of HES1 mRNA (PMID 19244175)
- [Selenium co-treated with Vitamin E] results in decreased expression of HIPK2 mRNA (PMID 19244175)
- [Selenium co-treated with Vitamin E] results in decreased expression of HMGB1 mRNA (PMID 19244175)
- [Selenium co-treated with Vitamin E] results in decreased expression of HMGXB4 mRNA (PMID 19244175)
- [Arsenic co-treated with Selenium] results in increased expression of HMOX1 mRNA (PMID 20478284)
- [Arsenic co-treated with Selenium] results in increased expression of HMOX1 protein (PMID 20478284)
- [Cadmium analog co-treated with Selenium analog co-treated with zinc sulfide analog] affects the expression of HMOX1 mRNA (PMID 21481475)
- [Cadmium analog co-treated with Selenium analog co-treated with zinc sulfide analog] results in increased expression of HMOX1 mRNA (PMID 21481475)
- [Selenium co-treated with Vitamin E] results in decreased expression of HNMT mRNA (PMID 19244175)
- [Selenium co-treated with Vitamin E] results in decreased expression of HOMER1 mRNA (PMID 19244175)
- [Selenium co-treated with Vitamin E] results in decreased expression of HOOK1 mRNA (PMID 19244175)
- [Selenium co-treated with Vitamin E] results in decreased expression of HPCAL1 mRNA (PMID 19244175)
- [Selenium co-treated with Vitamin E] results in increased expression of HRAS mRNA (PMID 19244175)
- [Sodium Selenite results in increased abundance of Selenium] inhibits the reaction [[Cadmium Chloride results in increased abundance of Cadmium] which results in decreased expression of HSD11B2 mRNA] (PMID 35384129)
- [Sodium Selenite results in increased abundance of Selenium] inhibits the reaction [[Cadmium Chloride results in increased abundance of Cadmium] which results in decreased expression of HSD11B2 protein] (PMID 35384129)
- Acetylcysteine inhibits the reaction [bisphenol A promotes the reaction [Selenium deficiency results in increased expression of HSP90AA1 mRNA]] (PMID 37422542)
- Acetylcysteine inhibits the reaction [bisphenol A promotes the reaction [Selenium deficiency results in increased expression of HSP90AA1 protein]] (PMID 37422542)
- bisphenol A promotes the reaction [Selenium deficiency results in increased expression of HSP90AA1 mRNA] (PMID 37422542)
- bisphenol A promotes the reaction [Selenium deficiency results in increased expression of HSP90AA1 protein] (PMID 37422542)
- necrostatin-1 inhibits the reaction [bisphenol A promotes the reaction [Selenium deficiency results in increased expression of HSP90AA1 mRNA]] (PMID 37422542)
- necrostatin-1 inhibits the reaction [bisphenol A promotes the reaction [Selenium deficiency results in increased expression of HSP90AA1 protein]] (PMID 37422542)
- [Selenium co-treated with Vitamin E] results in decreased expression of HSP90AA1 mRNA (PMID 19244175)
- [Selenium co-treated with Vitamin E] results in decreased expression of HSP90B1 mRNA (PMID 19244175)
- Fluorides promotes the reaction [Selenium results in increased expression of HSPA1A protein] (PMID 19652462)
- [Selenium co-treated with Fluorides] results in increased expression of HSPA1A mRNA (PMID 19652462)
- [Selenium co-treated with Vitamin E] results in increased expression of HSPA4 mRNA (PMID 19244175)
- [Selenium co-treated with Vitamin E] results in decreased expression of HSPA9 mRNA (PMID 19244175)
- Acetylcysteine inhibits the reaction [bisphenol A promotes the reaction [Selenium deficiency results in increased expression of HSPD1 mRNA]] (PMID 37422542)
- Acetylcysteine inhibits the reaction [bisphenol A promotes the reaction [Selenium deficiency results in increased expression of HSPD1 protein]] (PMID 37422542)
- bisphenol A promotes the reaction [Selenium deficiency results in increased expression of HSPD1 mRNA] (PMID 37422542)
- bisphenol A promotes the reaction [Selenium deficiency results in increased expression of HSPD1 protein] (PMID 37422542)
- necrostatin-1 inhibits the reaction [bisphenol A promotes the reaction [Selenium deficiency results in increased expression of HSPD1 mRNA]] (PMID 37422542)
- necrostatin-1 inhibits the reaction [bisphenol A promotes the reaction [Selenium deficiency results in increased expression of HSPD1 protein]] (PMID 37422542)
- [Selenium co-treated with Vitamin E] results in increased expression of IARS1 mRNA (PMID 19244175)
- [Selenium co-treated with Vitamin E] results in decreased expression of ICA1 mRNA (PMID 19244175)
- [Selenium co-treated with Vitamin E] results in increased expression of IDH3G mRNA (PMID 19244175)
- [Selenium co-treated with Vitamin E] results in increased expression of IDUA mRNA (PMID 19244175)
- [Selenium co-treated with Vitamin E] results in increased expression of IF2 mRNA (PMID 19244175)
- [Cadmium analog co-treated with Selenium analog co-treated with zinc sulfide analog] affects the expression of IFNA1 mRNA (PMID 21481475)
- [Selenium co-treated with Vitamin E] results in decreased expression of IFT74 mRNA (PMID 19244175)
- [Cadmium analog co-treated with Selenium analog co-treated with zinc sulfide analog] results in increased expression of IKBKB mRNA (PMID 21481475)
- [Cadmium analog co-treated with Selenium analog co-treated with zinc sulfide analog] results in decreased expression of IL10 mRNA (PMID 21481475)
- [Cadmium analog co-treated with Selenium analog co-treated with zinc sulfide analog] results in increased expression of IL10 mRNA (PMID 21481475)
- Acetylcysteine inhibits the reaction [bisphenol A promotes the reaction [Selenium deficiency results in increased expression of IL1B mRNA]] (PMID 37422542)
- Acetylcysteine inhibits the reaction [bisphenol A promotes the reaction [Selenium deficiency results in increased expression of IL1B protein]] (PMID 37422542)
- bisphenol A promotes the reaction [Selenium deficiency results in increased expression of IL1B mRNA] (PMID 37422542)
- bisphenol A promotes the reaction [Selenium deficiency results in increased expression of IL1B protein] (PMID 37422542)
- [Cadmium analog co-treated with Selenium analog co-treated with zinc sulfide analog] results in increased expression of IL1B mRNA (PMID 21481475)
- necrostatin-1 inhibits the reaction [bisphenol A promotes the reaction [Selenium deficiency results in increased expression of IL1B mRNA]] (PMID 37422542)
- necrostatin-1 inhibits the reaction [bisphenol A promotes the reaction [Selenium deficiency results in increased expression of IL1B protein]] (PMID 37422542)
- Selenium affects the reaction [IL1B protein results in increased abundance of Hydrogen Peroxide] (PMID 10802230)
- Selenium inhibits the reaction [IL1B protein results in increased abundance of Hydrogen Peroxide] (PMID 10802230)
- Selenium promotes the reaction [T-2 Toxin results in increased expression of IL1B protein] (PMID 18196609)
- [Cadmium analog co-treated with Selenium analog co-treated with zinc sulfide analog] results in decreased expression of IL1R2 mRNA (PMID 21481475)
- [Cadmium analog co-treated with Selenium analog co-treated with zinc sulfide analog] results in decreased expression of IL1RAPL2 mRNA (PMID 21481475)
- [Cadmium analog co-treated with Selenium analog co-treated with zinc sulfide analog] results in decreased expression of IL1RL2 mRNA (PMID 21481475)
- [Cadmium analog co-treated with Selenium analog co-treated with zinc sulfide analog] results in decreased expression of IL1RN mRNA (PMID 21481475)
- [Cadmium analog co-treated with Selenium analog co-treated with zinc sulfide analog] results in increased expression of IL37 mRNA (PMID 21481475)
- [Selenium co-treated with Vitamin E] results in decreased expression of IL4R mRNA (PMID 19244175)
- Acetylcysteine inhibits the reaction [bisphenol A promotes the reaction [Selenium deficiency results in increased expression of IL6 mRNA]] (PMID 37422542)
- Acetylcysteine inhibits the reaction [bisphenol A promotes the reaction [Selenium deficiency results in increased expression of IL6 protein]] (PMID 37422542)
- bisphenol A promotes the reaction [Selenium deficiency results in increased expression of IL6 mRNA] (PMID 37422542)
- bisphenol A promotes the reaction [Selenium deficiency results in increased expression of IL6 protein] (PMID 37422542)
- [Cadmium analog co-treated with Selenium analog co-treated with zinc sulfide analog] results in increased expression of IL6 mRNA (PMID 21481475)
- necrostatin-1 inhibits the reaction [bisphenol A promotes the reaction [Selenium deficiency results in increased expression of IL6 mRNA]] (PMID 37422542)
- necrostatin-1 inhibits the reaction [bisphenol A promotes the reaction [Selenium deficiency results in increased expression of IL6 protein]] (PMID 37422542)
- [Selenium co-treated with Vitamin E] results in increased expression of ILF3 mRNA (PMID 19244175)
- Selenium inhibits the reaction [Cadmium results in increased expression of IMMP2L mRNA] (PMID 34773240)
- [Selenium analog co-treated with Magnesium Oxide analog] inhibits the reaction [Diazinon results in decreased secretion of INS protein] (PMID 27920530)
- [Selenium analog co-treated with Magnesium Oxide analog] inhibits the reaction [Diazinon results in decreased secretion of INS protein alternative form] (PMID 27920530)
- Selenium analog inhibits the reaction [Diazinon results in decreased secretion of INS protein] (PMID 27920530)
- Selenium analog inhibits the reaction [Diazinon results in decreased secretion of INS protein alternative form] (PMID 27920530)
- [Selenium co-treated with Vitamin E] results in decreased expression of INTS6 mRNA (PMID 19244175)
- [Selenium co-treated with Vitamin E] results in decreased expression of IQCB1 mRNA (PMID 19244175)
- [Selenium co-treated with Vitamin E] results in decreased expression of IQCK mRNA (PMID 19244175)
- [Cadmium analog co-treated with Selenium analog co-treated with zinc sulfide analog] results in increased expression of IRAK2 mRNA (PMID 21481475)
- [Selenium co-treated with Vitamin E] results in decreased expression of IRF9 mRNA (PMID 19244175)
- [Selenium co-treated with Vitamin E] results in increased expression of ITGA3 mRNA (PMID 19244175)
- [Selenium co-treated with Vitamin E] results in decreased expression of KAT5 mRNA (PMID 19244175)
- Selenium inhibits the reaction [Cadmium results in increased expression of KCNMA1 mRNA] (PMID 34773240)
- [Selenium co-treated with Vitamin E] results in increased expression of KCTD17 mRNA (PMID 19244175)
- [Selenium co-treated with Vitamin E] results in increased expression of KL mRNA (PMID 19244175)
- [Selenium co-treated with Vitamin E] results in decreased expression of KLHL20 mRNA (PMID 19244175)
- [Selenium co-treated with Vitamin E] results in increased expression of KLHL24 mRNA (PMID 19244175)
- [Selenium co-treated with Vitamin E] results in increased expression of KLHL9 mRNA (PMID 19244175)
- [Selenium co-treated with Vitamin E] results in increased expression of KMT2B mRNA (PMID 19244175)
- [Selenium co-treated with Vitamin E] results in decreased expression of KPNA1 mRNA (PMID 19244175)
- [Selenium co-treated with Vitamin E] results in decreased expression of KPNB1 mRNA (PMID 19244175)
- [Selenium co-treated with Vitamin E] results in decreased expression of KTN1 mRNA (PMID 19244175)
- [Selenium co-treated with Vitamin E] results in decreased expression of LBHD1 mRNA (PMID 19244175)
- Selenium inhibits the reaction [Cadmium results in increased expression of LDLRAD4 mRNA] (PMID 34773240)
- LEP gene mutant form results in decreased abundance of Selenium (PMID 10965932)
- [Selenium co-treated with Vitamin E] results in decreased expression of LIMCH1 mRNA (PMID 19244175)
- [Selenium co-treated with Vitamin E] results in decreased expression of LIPT1 mRNA (PMID 19244175)
- [Selenium co-treated with Vitamin E] results in increased expression of LMAN2 mRNA (PMID 19244175)
- [Selenium co-treated with Vitamin E] results in decreased expression of LPAR2 mRNA (PMID 19244175)
- [Selenium co-treated with Vitamin E] results in increased expression of LRRC47 mRNA (PMID 19244175)
- [Selenium co-treated with Vitamin E] results in increased expression of LYPLA2 mRNA (PMID 19244175)
- [diethyl phosphate co-treated with Cotinine co-treated with bis(2,3,3,3-tetrachloropropyl) ether co-treated with Mercury co-treated with Selenium] results in increased expression of MAP2 mRNA (PMID 37914285)
- [Selenium co-treated with Vitamin E] results in decreased expression of MAP3K8 mRNA (PMID 19244175)
- Selenium inhibits the reaction [Cadmium results in increased expression of MAPK10 mRNA] (PMID 34773240)
- Selenium inhibits the reaction [Cadmium results in increased phosphorylation of MAPK8 protein] (PMID 26187450)
- Selenium inhibits the reaction [Cadmium results in increased phosphorylation of MAPK9 protein] (PMID 26187450)
- Selenium inhibits the reaction [Cadmium results in decreased expression of MAPT mRNA] (PMID 34773240)
- Selenium inhibits the reaction [Cadmium results in increased expression of MATCAP2 mRNA] (PMID 34773240)
- [Selenium co-treated with Vitamin E] results in decreased expression of MBNL1 mRNA (PMID 19244175)
- [Selenium co-treated with Vitamin E] results in increased expression of MCRS1 mRNA (PMID 19244175)
- [Selenium co-treated with Vitamin E] results in increased expression of MDK mRNA (PMID 19244175)
- [Selenium co-treated with Vitamin E] results in decreased expression of MDM1 mRNA (PMID 19244175)
- [Selenium co-treated with Vitamin E] results in increased expression of MED15 mRNA (PMID 19244175)
- [Selenium co-treated with Vitamin E] results in increased expression of MFGE8 mRNA (PMID 19244175)
- bisphenol A promotes the reaction [Selenium deficiency results in decreased expression of MIR26A1 protein] (PMID 37422542)
- [Selenium co-treated with Vitamin E] results in decreased expression of MLEC mRNA (PMID 19244175)
- [Selenium co-treated with Vitamin E] results in increased expression of MLF2 mRNA (PMID 19244175)
- Acetylcysteine inhibits the reaction [bisphenol A promotes the reaction [Selenium deficiency results in increased expression of MLKL mRNA]] (PMID 37422542)
- Acetylcysteine inhibits the reaction [bisphenol A promotes the reaction [Selenium deficiency results in increased expression of MLKL protein]] (PMID 37422542)
- bisphenol A promotes the reaction [Selenium deficiency results in increased expression of MLKL mRNA] (PMID 37422542)
- bisphenol A promotes the reaction [Selenium deficiency results in increased expression of MLKL protein] (PMID 37422542)
- necrostatin-1 inhibits the reaction [bisphenol A promotes the reaction [Selenium deficiency results in increased expression of MLKL mRNA]] (PMID 37422542)
- necrostatin-1 inhibits the reaction [bisphenol A promotes the reaction [Selenium deficiency results in increased expression of MLKL protein]] (PMID 37422542)
- [Selenium co-treated with Vitamin E] results in increased expression of MLN51 mRNA (PMID 19244175)
- Selenium inhibits the reaction [T-2 Toxin results in increased expression of MMP13 mRNA] (PMID 21144892)
- Selenium inhibits the reaction [T-2 Toxin results in increased expression of MMP13 protein] (PMID 21144892)
- [Selenium co-treated with Vitamin E] results in increased expression of MMS19 mRNA (PMID 19244175)
- [Selenium co-treated with Vitamin E] results in increased expression of MPST mRNA (PMID 19244175)
- [Selenium co-treated with Vitamin E] results in increased expression of MRPL2 mRNA (PMID 19244175)
- [Selenium co-treated with Vitamin E] results in increased expression of MRPL4 mRNA (PMID 19244175)
- [Selenium co-treated with Vitamin E] results in decreased expression of MRPL44 mRNA (PMID 19244175)
- [Selenium co-treated with Vitamin E] results in increased expression of MTCH2 mRNA (PMID 19244175)
- [Selenium co-treated with Vitamin E] results in increased expression of MTF1 mRNA (PMID 19244175)
- [Selenium co-treated with Vitamin E] results in increased expression of MYL6 mRNA (PMID 19244175)
- Selenium inhibits the reaction [Cadmium results in decreased expression of MYLK mRNA] (PMID 34773240)
- [Selenium co-treated with Vitamin E] results in increased expression of MYO18A mRNA (PMID 19244175)
- [Selenium co-treated with Vitamin E] results in decreased expression of MYO6 mRNA (PMID 19244175)
- [Selenium co-treated with Vitamin E] results in decreased expression of N4BP2L2 mRNA (PMID 19244175)
- [Selenium co-treated with Vitamin E] results in increased expression of NCDN mRNA (PMID 19244175)
- [Selenium co-treated with Vitamin E] results in decreased expression of NCOA2 mRNA (PMID 19244175)
- [Selenium co-treated with Vitamin E] results in decreased expression of NDUFA7 mRNA (PMID 19244175)
- [Selenium co-treated with Vitamin E] results in increased expression of NEDD8 mRNA (PMID 19244175)
- [Selenium co-treated with Vitamin E] results in decreased expression of NEK1 mRNA (PMID 19244175)
- [Selenium co-treated with Vitamin E] results in decreased expression of NEK2 mRNA (PMID 19244175)
- [Selenium co-treated with Vitamin E] results in increased expression of NELFA mRNA (PMID 19244175)
- [Selenium co-treated with Vitamin E] results in increased expression of NF2 mRNA (PMID 19244175)
- [Selenium co-treated with Vitamin E] results in decreased expression of NFAT5 mRNA (PMID 19244175)
- [Selenium co-treated with Vitamin E] results in decreased expression of NFE2L2 mRNA (PMID 19244175)
- [Cadmium analog co-treated with Selenium analog co-treated with zinc sulfide analog] results in decreased expression of NFKB2 mRNA (PMID 21481475)
- [Cadmium analog co-treated with Selenium analog co-treated with zinc sulfide analog] results in increased expression of NFKBIA mRNA (PMID 21481475)
- [Selenium co-treated with Vitamin E] results in decreased expression of NOL3 mRNA (PMID 19244175)
- [Selenium co-treated with Vitamin E] results in decreased expression of NOL8 mRNA (PMID 19244175)
- [Selenium co-treated with Vitamin E] results in decreased expression of NOLC1 mRNA (PMID 19244175)
- [Selenium co-treated with Vitamin E] results in decreased expression of NOP56 mRNA (PMID 19244175)
- [Selenium co-treated with Vitamin E] results in increased expression of NOSIP mRNA (PMID 19244175)
- [Selenium co-treated with Vitamin E] results in increased expression of NPEPL1 mRNA (PMID 19244175)
- [Selenium co-treated with Vitamin E] results in increased expression of NT5DC2 mRNA (PMID 19244175)
- [gamma-Linolenic Acid co-treated with Iodine co-treated with Selenium] results in increased expression of and results in increased localization of OCLN protein (PMID 16514648)
- [Selenium co-treated with gamma-Linolenic Acid] results in increased expression of and results in increased localization of OCLN protein (PMID 16514648)
- [Selenium co-treated with Iodine] results in increased expression of and results in increased localization of OCLN protein (PMID 16514648)
- Selenium results in increased expression of and results in increased localization of OCLN protein (PMID 16514648)
- [Selenium co-treated with Vitamin E] results in increased expression of OGFR mRNA (PMID 19244175)
- [Selenium co-treated with Arsenic] results in increased expression of OGG1 protein (PMID 20478284)
- [Selenium co-treated with Vitamin E] results in decreased expression of OSBPL1A mRNA (PMID 19244175)
- [Selenium co-treated with Vitamin E] results in decreased expression of OVGP1 mRNA (PMID 19244175)
- [Selenium co-treated with Vitamin E] results in decreased expression of PA2G4 mRNA (PMID 19244175)
- [Selenium co-treated with Vitamin E] results in increased expression of PAFAH1B1 mRNA (PMID 19244175)
- Selenium inhibits the reaction [Cadmium results in decreased expression of PANK1 mRNA] (PMID 34773240)
- [Selenium co-treated with Vitamin E] results in decreased expression of PAOX mRNA (PMID 19244175)
- [Doxorubicin co-treated with Selenium] results in increased degradation of PARP1 protein (PMID 17339365)
- [diethyl phosphate co-treated with Cotinine co-treated with bis(2,3,3,3-tetrachloropropyl) ether co-treated with Mercury co-treated with Selenium] results in increased expression of PAX6 mRNA (PMID 37914285)
- Selenium inhibits the reaction [Cadmium results in decreased expression of PCDH9 mRNA] (PMID 34773240)
- [Selenium co-treated with Vitamin E] results in increased expression of PCSK7 mRNA (PMID 19244175)
- [Selenium co-treated with Vitamin E] results in decreased expression of PCYOX1L mRNA (PMID 19244175)
- [Selenium co-treated with Vitamin E] results in decreased expression of PDE8A mRNA (PMID 19244175)
- [Selenium co-treated with Vitamin E] results in increased expression of PDGFA mRNA (PMID 19244175)
- [Selenium co-treated with Vitamin E] results in decreased expression of PDPK1 mRNA (PMID 19244175)
- [Selenium co-treated with Vitamin E] results in increased expression of PES1 mRNA (PMID 19244175)
- [Selenium co-treated with Vitamin E] results in decreased expression of PEX3 mRNA (PMID 19244175)
- [Selenium co-treated with Vitamin E] results in increased expression of PEX7 mRNA (PMID 19244175)
- [Selenium co-treated with Vitamin E] results in increased expression of PFN1 mRNA (PMID 19244175)
- [Selenium co-treated with Vitamin E] results in decreased expression of PGAP2 mRNA (PMID 19244175)
- [Cadmium analog co-treated with Selenium analog co-treated with zinc sulfide analog] results in increased expression of PGLYRP3 mRNA (PMID 21481475)
- [Selenium co-treated with Vitamin E] results in decreased expression of PGM3 mRNA (PMID 19244175)
- [Selenium co-treated with Vitamin E] results in decreased expression of PHLDA1 mRNA (PMID 19244175)
- [Selenium co-treated with Vitamin E] results in decreased expression of PIAS4 mRNA (PMID 19244175)
- [Selenium co-treated with Vitamin E] results in increased expression of PIH1D1 mRNA (PMID 19244175)
- [Selenium co-treated with Vitamin E] results in increased expression of PIK3CD mRNA (PMID 19244175)
- [Selenium co-treated with Vitamin E] results in decreased expression of PITPNA mRNA (PMID 19244175)
- [Selenium co-treated with Vitamin E] results in increased expression of PITX1 mRNA (PMID 19244175)
- [Selenium co-treated with Vitamin E] results in decreased expression of PLA2G12A mRNA (PMID 19244175)
- [Selenium co-treated with Vitamin E] results in decreased expression of PLCB4 mRNA (PMID 19244175)
- [Selenium co-treated with Vitamin E] results in increased expression of PML mRNA (PMID 19244175)
- [Selenium co-treated with Vitamin E] results in increased expression of POLL mRNA (PMID 19244175)
- Selenium inhibits the reaction [Mercury results in decreased activity of PON1 protein] (PMID 21543280)
- Selenium inhibits the reaction [Methylmercury Compounds results in decreased activity of PON1 protein] (PMID 21543280)
- [Selenium co-treated with Vitamin E] results in decreased expression of PPAT mRNA (PMID 19244175)
- [Selenium co-treated with Vitamin E] results in increased expression of PPME1 mRNA (PMID 19244175)
- [Selenium co-treated with Vitamin E] results in decreased expression of PPP1R10 mRNA (PMID 19244175)
- [Selenium co-treated with Vitamin E] results in decreased expression of PPP1R9A mRNA (PMID 19244175)
- [Selenium co-treated with Vitamin E] results in increased expression of PPP2R1A mRNA (PMID 19244175)
- [Selenium co-treated with Vitamin E] results in increased expression of PPP6R2 mRNA (PMID 19244175)
- Selenium inhibits the reaction [Cadmium results in decreased expression of PRKAG2 mRNA] (PMID 34773240)
- [Selenium co-treated with Vitamin E] results in decreased expression of PRKCI mRNA (PMID 19244175)
- [Selenium co-treated with Vitamin E] results in increased expression of PRMT1 mRNA (PMID 19244175)
- [Selenium co-treated with Vitamin E] results in increased expression of PRMT2 mRNA (PMID 19244175)
- [Cadmium analog co-treated with Selenium analog co-treated with zinc sulfide analog] results in decreased expression of PROC mRNA (PMID 21481475)
- [Selenium co-treated with Vitamin E] results in increased expression of PRPF6 mRNA (PMID 19244175)
- [Selenium co-treated with Vitamin E] results in decreased expression of PRRC2C mRNA (PMID 19244175)
- [Selenium co-treated with Vitamin E] results in increased expression of PRUNE1 mRNA (PMID 19244175)
- [Cadmium analog co-treated with Selenium analog co-treated with zinc sulfide analog] results in increased expression of PTAFR mRNA (PMID 21481475)
- [Selenium co-treated with Vitamin E] results in increased expression of PTGES mRNA (PMID 19244175)
- Acetylcysteine inhibits the reaction [bisphenol A promotes the reaction [Selenium deficiency results in increased expression of PTGS2 mRNA]] (PMID 37422542)
- Acetylcysteine inhibits the reaction [bisphenol A promotes the reaction [Selenium deficiency results in increased expression of PTGS2 protein]] (PMID 37422542)
- bisphenol A promotes the reaction [Selenium deficiency results in increased expression of PTGS2 mRNA] (PMID 37422542)
- bisphenol A promotes the reaction [Selenium deficiency results in increased expression of PTGS2 protein] (PMID 37422542)
- necrostatin-1 inhibits the reaction [bisphenol A promotes the reaction [Selenium deficiency results in increased expression of PTGS2 mRNA]] (PMID 37422542)
- necrostatin-1 inhibits the reaction [bisphenol A promotes the reaction [Selenium deficiency results in increased expression of PTGS2 protein]] (PMID 37422542)
- [Selenium co-treated with Vitamin E] results in increased expression of PTPA mRNA (PMID 19244175)
- [Selenium co-treated with Vitamin E] results in increased expression of PTPN6 mRNA (PMID 19244175)
